Pathway figure: PKR activation model of RAN translation
Paper: Metformin inhibits RAN translation through PKR pathway and mitigates disease in C9orf72 ALS/FTD mice. Tao Zu, et al. Proc Natl Acad Sci U S A. 2020 Aug 4;117(31):18591-18599. PMC7414156, F5
Automatic matches of the figure's words to Mus musculus gene names (unchecked): Ds, Eif2a, Ran

Caption: PKR activation model of RAN translation. Schematic diagram depicting chronic activation of PKR by repeat expansion RNAs increases RAN translation. Blocking the PKR pathway with PKR-K296R, metformin, or TRBP reduces RAN protein levels to a greater extent than blocking p-eIF2α with ISRIB. These results suggest PKR regulates RAN protein levels through both p-eIF2α–dependent and p-eIF2α–independent pathways. The accumulation of misfolded or aggregated RAN proteins may, in turn, activate the PERK pathway and exacerbate disease by leading to further eIF2α phosphorylation and a cycle of increased RAN protein production.
